Organism: Arabidopsis thaliana

Ligands in cell-cell communication lists:
- AT1G63580: listed by PlantPhoneDB; from STRING
- AT4G28780: listed by PlantPhoneDB; from BIOGRID
- BXL1 (Beta-D-xylosidase 1): listed by PlantPhoneDB; from BIOGRID

Receptor: PDLP1
Protein name: Plasmodesmata-located protein 1